Synthesis of PIPs at the plasma membrane

Organism: Homo sapiens
Source: Reactome R-HSA-1660499; GO: phosphatidylinositol biosynthetic process (GO:0006661)

At the plasma membrane, subsequent phosphorylation of phosphatidylinositol 4-phosphate (PI4P) produces phosphatidylinositol 4,5-bisphosphate (PI(4,5)P2) and phosphatidylinositol 3,4,5-trisphosphate (PI(3,4,5)P3) while the actions of various other kinases and phosphatases produces phosphatidylinositol 3-phosphate (PI3P), phosphatidylinositol 5-phosphate (PI5P), phosphatidylinositol 3,4-bisphosphate (PI(3,4)P2), and phosphatidylinositol 3,5-bisphosphate (PI(3,5)P2) (Zhang et al. 1997, Gurung et al. 2003, Guo et al. 1999, Vanhaesebroeck et al. 1997, Tolias et al. 1998, Schaletzky et al. 2003, Kim et al. 2002, Clarke et al. 2010). Many of the phosphatidylinositol phosphatases that act at the plasma membrane belong to the myotubularin family. Enzymatically inactive myotubularin family members can heterodimerize with catalytically active mytotubularins to regulate their stability, activity and/or substrate specificity (Berger et al. 2006, Zou et al. 2012).
PMID: 19896968, 12536145, 12646134, 10224048, 11733541, 9660759, 9211928, 16399794, 22647598, 9113989

Part of: PI Metabolism

Steps, following the curated links (steps without a link are placed after those that make their inputs), forming a cycle whose starting point here is arbitrary:

Reaction 1: PI(3,5)P2 is dephosphorylated to PI3P by SYNJ at the plasma membrane
Equation: H2O [cytosol] + PI(3,5)P2 [plasma membrane] → PI3P [plasma membrane] + Pi [cytosol]
Enzyme or catalyst: SYNJs,OCRL [cytosol], phosphatidylinositol-3,5-bisphosphate 5-phosphatase activity (EC 3.1.3)
At the plasma membrane, synaptic inositol-1,4,5-trisphosphate 5-phosphatase 1 aka synaptojanin-1 (SYNJ1) (Guo et al. 1999, Mani et al. 2007) and -2 (SYNJ2) (Malecz et al. 2000) dephosphorylate phosphatidylinositol 3,5-bisphosphate (PI(3,5)P2) to phosphatidylinositol 3-phosphate (PI3P).
Where:
  PI(3,5)P2 = 1-phosphatidyl-1D-myo-inositol 3,5-bisphosphate(5-)
  PI3P = 1-phosphatidyl-1D-myo-inositol 3-phosphate(3-)
  SYNJs,OCRL = any of SYNJ1, SYNJ2, OCRL
PMID: 18093523, 10224048, 11084340
Leads to: step 27, step 2, step 14, step 19, step 17

Reaction 2: PI3P is phosphorylated to PI(3,4)P2 by PIP4K2/5K1 at the plasma membrane
Equation: PI3P [plasma membrane] + ATP [cytosol] → PI(3,4)P2 [plasma membrane] + ADP [cytosol]
Enzyme or catalyst: PIP4K2/5K1 [cytosol], 1-phosphatidylinositol-3-phosphate 4-kinase activity (EC 2.7.1)
At the plasma membrane, phosphatidylinositol-5-phosphate 4-kinase type-2 alpha (PIP4K2A) and beta (PIP4K2B) homodimers and heterodimers (Clarke et al. 2010), along with phosphatidylinositol-4-phosphate 5-kinase type-1 alpha (PIP5K1A), beta (PIP5K1B), and gamma (PIP5K1C) phosphorylate phosphatidylinositol 3-phosphate (PI3P) to phosphatidylinositol 3,4-bisphosphate (PI(3,4)P2).
The following lists the above proteins with their corresponding literature references: PIP4K2A (Zhang et al. 1997, Rameh et al. 1997, Clarke et al. 2008), PIP4K2B (Zhang et al. 1997, Rameh et al. 1997), PIP5K1A (Zhang et al. 1997, Tolias et al. 1998), PIP5K1B (Zhang et al. 1997, Tolias et al. 1998), and PIP5K1C (Wenk et al. 2001, Di Paolo et al. 2002).
Where:
  PI(3,4)P2 = 1-phosphatidyl-1D-myo-inositol 3,4-bisphosphate
  PIP4K2/5K1 = any of PIP4K2A:PIP4K2A, PIP4K2A:PIP4K2B, PIP4K2B:PIP4K2B, PIP5K1A, PIP5K1B, PIP5K1C
  PIP4K2A:PIP4K2A = complex of 2 PIP4K2A
  PIP4K2A:PIP4K2B = complex of PIP4K2A, PIP4K2B
  PIP4K2B:PIP4K2B = complex of 2 PIP4K2B
PMID: 11604140, 19896968, 9660759, 9211928, 18753295, 9367159, 12422219
Leads to: step 13, step 9, step 3
Leads on, in another pathway, to: PI(3,4)P2 is transported from the plasma membrane to the early endosome membrane (in PIPs transport between plasma and early endosome membranes)

Reaction 3: PI(3,4)P2 is dephosphorylated to PI4P by PTEN at the plasma membrane
Equation: PI(3,4)P2 [plasma membrane] + H2O [cytosol] → PI4P [plasma membrane] + Pi [cytosol]
Enzyme or catalyst: PTEN [cytosol], phosphatidylinositol-3,4-bisphosphate 3-phosphatase activity
At the plasma membrane, phosphatidylinositol-3,4,5-trisphosphate 3-phosphatase and dual-specificity protein phosphatase aka phosphatase and tensin homolog (PTEN) dephosphorylates phosphatidylinositol 3,4-bisphosphate (PI(3,4)P2) to phosphatidylinositol 4-phosphate (PI4P) (Myers et al. 1998, Das et al. 2003).
Early studies indicated that magnesium ion, Mg2+, was needed for the catalytic activity of PTEN isolated from bovine thymus (Kabuyama et al. 1996). Subsequent studies have shown that PTEN was catalytically active in buffers free of magnesium and magnesium was not detected as part of the PTEN crystal (Lee et al. 1999).
Where:
  PI4P = 1-phosphatidyl-1D-myo-inositol 4-phosphate
PMID: 10555148, 9811831, 12808147, 8681945
Leads to: step 16, step 4, step 8

Reaction 4: PI4P is dephosphorylated to PI by SYNJ at the plasma membrane
Equation: PI4P [plasma membrane] + H2O [cytosol] → Pi [cytosol] + PI [plasma membrane]
Enzyme or catalyst: SYNJs,OCRL [cytosol], phosphatidylinositol phosphate 4-phosphatase activity
At the plasma membrane, synaptic inositol-1,4,5-trisphosphate 5-phosphatase 1 aka Synaptojanin-1 (SYNJ1) (Guo et al. 1999, Mani et al. 2007, Johenning et al. 2004) and -2 (SYNJ2) (Malecz et al. 2000) dephosphorylate phosphatidylinositol 4-phosphate (PI4P) phosphatidylinositol (PI). The SAC1 domains of SYNJ1 and SYNJ2 demonstrate 4-phosphatase activity.
Where:
  PI = 1-phosphatidyl-1D-myo-inositol(1-)
PMID: 18093523, 10224048, 11084340, 15080793
Follows, from another pathway: PI4P transports from the Golgi membrane to the plasma membrane (in PIPs transport between Golgi and plasma membranes)
Leads to: step 15, step 5
Leads on, in another pathway, to: PI is hydrolyzed to 1-acyl LPI by PLA2[15] (in Acyl chain remodelling of PI)

Reaction 5: PI is phosphorylated to PI5P by PIP5K1A/B at the plasma membrane
Equation: ATP [cytosol] + PI [plasma membrane] → PI5P [plasma membrane] + ADP [cytosol]
Enzyme or catalyst: PIP5K1A/B [cytosol], 1-phosphatidylinositol-5-kinase activity (EC 2.7.1)
At the plasma membrane, phosphatidylinositol-4-phosphate 5-kinase type-1 alpha (PIP5K1A) and beta (PIP5K1B) phosphorylate phosphatidylinositol (PI) to produce phosphatidylinositol 5-phosphate (PI5P) (Tolias et al. 1998).
Where:
  PI5P = 1-phosphatidyl-1D-myo-inositol 5-phosphate(3-)
  PIP5K1A/B = any of PIP5K1A, PIP5K1B
PMID: 9660759
Leads to: step 6

Reaction 6: PI5P is phosphorylated to PI(4,5)P2 by PIP4K2 dimers at the plasma membrane
Equation: PI5P [plasma membrane] + ATP [cytosol] → ADP [cytosol] + PIP2 [plasma membrane]
Enzyme or catalyst: PIP4K2 dimers [cytosol], 1-phosphatidylinositol-5-phosphate 4-kinase activity (EC 2.7.1.149)
At the plasma membrane, phosphatidylinositol-5-phosphate 4-kinase type-2 alpha (PIP4K2A), beta (PIP4K2B) and gamma (PIP4K2C) homodimers and heterodimers (Clarke et al. 2010, Clarke and Irvine 2013, Clarke et al. 2015) phosphorylate phosphatidylinositol 5-phosphate (PI5P) to phosphatidylinositol 4,5-bisphosphate (PI(4,5)P2).
The following lists the above proteins with their corresponding literature references: PIP4K2A (Rameh et al. 1997, Clarke et al. 2008, Clarke and Irvine 2013), PIP4K2B (Rameh et al. 1997, Clarke and Irvine 2013) and PIP4K2C (Clarke and Irvine 2013, Clarke et al. 2015).
Where:
  PIP2 = 1-phosphatidyl-1D-myo-inositol 4,5-bisphosphate(5-)
  PIP4K2 dimers = any of PIP4K2A:PIP4K2A, PIP4K2A:PIP4K2B, PIP4K2B:PIP4K2B, PIP4K2A:PIP4K2C, PIP4K2C:PIP4K2C, PIP4K2B:PIP4K2C
  PIP4K2A:PIP4K2C = complex of PIP4K2C, PIP4K2A
  PIP4K2C:PIP4K2C = complex of 2 PIP4K2C
  PIP4K2B:PIP4K2C = complex of PIP4K2B, PIP4K2C
PMID: 19896968, 25495341, 18753295, 9367159, 23758345
Leads to: step 7, step 11
Leads on, in another pathway, to: PI(4,5)P2 is hydrolysed to I(1,4,5)P3 and DAG by cytosolic PLC[2] at the plasma membrane (in Synthesis of IP3 and IP4 in the cytosol); PI(4,5)P2, PI(3,4)P2 and PI(3,4,5)P3 are dephosphorylated to PI5P, PI3P and PI(3,4)P by INPP5F at the endosome membrane (in Synthesis of PIPs at the early endosome membrane); PI3K phosphorylates PIP2 to PIP3 (in PI3K/AKT Signaling); PI(4,5)P2 is hydrolysed to I(1,4,5)P3 and DAG by tethered PLC[1] at the plasma membrane (in Synthesis of IP3 and IP4 in the cytosol)

Reaction 7: PI(4,5)P2 is dephosphorylated to PI4P by SYNJ/INPP5[1] at the plasma membrane
Equation: PIP2 [plasma membrane] + H2O [cytosol] → PI4P [plasma membrane] + Pi [cytosol]
Enzyme or catalyst: SYNJ/INPP5(1) [cytosol], phosphatidylinositol-4,5-bisphosphate 5-phosphatase activity (EC 3.1.3.36)
At the plasma membrane, Synaptojanin-1 (SYNJ1) and -2 (SYNJ2), inositol polyphosphate 5-phosphatase K (INPP5K) aka SKIP, phosphatidylinositol 4,5-bisphosphate 5-phosphatase A (INPP5J) aka PIPP dephosphorylate phosphatidylinositol 4,5-bisphosphate (PI(4,5)P2) to form phosphatidylinositol 4-phosphate (PI4P). SYNJ1/2 both have an N-terminal Sac1-like domain, a central 5-phosphatase domain and a C-terminal proline-rich segment, with this latter part being the most divergent part of the protein sequence.
The following lists the above proteins with their corresponding literature references: SYNJ1 (Johenning et al. 2004, Haffner et al. 1997, Guo et al. 1999, Mani et al. 2007), SYNJ2 (Malecz et al. 2000), INPP5K (Injuin et al. 2000, Gurung et al. 2003), and INPP5J (Gurung et al. 2003, Mochizuki & Takenawa 1999).
Where:
  SYNJ/INPP5(1) = any of SYNJ1, SYNJ2, INPP5(1)
  INPP5(1) = any of INPP5K, INPP5J
PMID: 18093523, 12536145, 10593988, 10224048, 11084340, 15080793, 9428629, 10753883
Leads to: step 16, step 4, step 8

Reaction 8: PI4P is phosphorylated to PI(3,4)P2 by PI3K3C[2] at the plasma membrane
Equation: PI4P [plasma membrane] + ATP [cytosol] → PI(3,4)P2 [plasma membrane] + ADP [cytosol]
Enzyme or catalyst: PIK3(2) [cytosol], 1-phosphatidylinositol-4-phosphate 3-kinase activity (EC 2.7.1.154)
At the plasma membrane, phosphatidylinositol-4,5-bisphosphate (PI(4,5)P2) 3-kinase catalytic subunits form complexes with regulatory subunits. These complexes along with phosphatidylinositol-4-phosphate 3-kinase C2 domain-containing subunits alpha (PIK3C2A), beta (PIK3C2B), and gamma (PIK3C2G) phosphorylate phosphatidylinositol 4-phosphate (PI4P) to phosphatidylinositol 3,4-bisphosphate (PI(3,4)P2). The PI(4,5)P2 3-kinase complexes involved are: PI(4,5)P2 3-kinase catalytic subunit alpha isoform (PIK3CA) bound to PI 3-kinase regulatory subunit alpha/beta/gamma (PIK3R1/2/3); beta (PIK3CB) bound to PIK3R1/2/3; delta (PIK3CD) bound to PIK3R1/2/3; and gamma (PIK3CG) bound to PI 3-kinase regulatory subunit 5 (PIK3R5) or 6 (PIK3R6).
The following lists the above proteins with their corresponding literature references: PIK3C2A (Arcaro et al. 2000); PIK3C2B (Arcaro et al. 2000, Arcaro et al. 1998); PIK3C2G (Misawa et al. 1998, Ono et al. 1998); PIK3CA:PIK3R1, PIK3CA:PIK3R2, PIK3CA:PIK3R3 (Vanhaesebroeck et al. 1997); PIK3CB:PIK3R1, PIK3CB:PIK3R2, PIK3CB:PIK3R3 (Meier et al. 2004, Guo et al. 1997); PIK3CD:PIK3R1, PIK3CD:PIK3R2, PIK3CD:PIK3R3 (Vanhaesebroeck et al. 1997); and PIK3CG:PIK3R5, PIK3CG:PIK3R6 (Suire et al. 2005, Stoyanov et al. 1995).
Where:
  PIK3(2) = any of PIK3CA:PIK3R1, PIK3CA:PIK3R2, PIK3CA:PIK3R3, PIK3CB:PIK3R1, PIK3CB:PIK3R2, PIK3CB:PIK3R3, PIK3CD:PIK3R1, PIK3CD:PIK3R2, PIK3CD:PIK3R3, PIK3CG:PIK3R5, PIK3CG:PIK3R6, PIK3C2A:Ca2+/Mg2+, PIK3C2B:Ca2+/Mg2+/Mn2+, PIK3C2G
  PIK3CA:PIK3R1 = complex of PIK3CA, PIK3R1
  PIK3CA:PIK3R2 = complex of PIK3CA, PIK3R2
  PIK3CA:PIK3R3 = complex of PIK3R3, PIK3CA
  PIK3CB:PIK3R1 = complex of PIK3CB, PIK3R1
  PIK3CB:PIK3R2 = complex of PIK3CB, PIK3R2
  PIK3CB:PIK3R3 = complex of PIK3R3, PIK3CB
  PIK3CD:PIK3R1 = complex of PIK3CD, PIK3R1
  PIK3CD:PIK3R2 = complex of PIK3CD, PIK3R2
  PIK3CD:PIK3R3 = complex of PIK3R3, PIK3CD
  PIK3CG:PIK3R5 = complex of PIK3R5, PIK3CG
  PIK3CG:PIK3R6 = complex of PIK3R6, PIK3CG
  PIK3C2A:Ca2+/Mg2+ = complex of Ca2+/Mg2+, PIK3C2A
  Ca2+/Mg2+ = any of Ca2+, Mg2+
  PIK3C2B:Ca2+/Mg2+/Mn2+ = complex of Ca2+/Mg2+/Mn2+, PIK3C2B
  Ca2+/Mg2+/Mn2+ = any of Ca2+, Mg2+, Mn2+
PMID: 9516481, 15135396, 9286278, 9514948, 7624799, 10805725, 9830063, 15797027, 9113989
Follows, from another pathway: PI4P transports from the Golgi membrane to the plasma membrane (in PIPs transport between Golgi and plasma membranes)
Leads to: step 13, step 20, step 9, step 3
Leads on, in another pathway, to: PI(3,4)P2 is transported from the plasma membrane to the early endosome membrane (in PIPs transport between plasma and early endosome membranes)

Reaction 9: PI(3,4)P2 is phosphorylated to PI(3,4,5)P3 by PIP5K1A-C at the plasma membrane
Equation: PI(3,4)P2 [plasma membrane] + ATP [cytosol] → PIP3 [plasma membrane] + ADP [cytosol]
Enzyme or catalyst: PIP5K1A-C [cytosol], phosphatidylinositol kinase activity
At the plasma membrane, phosphatidylinositol-4-phosphate 5-kinase type-1 alpha (PIP5K1A), beta (PIP5K1B), and gamma (PIP5K1C) phosphorylate phosphatidylinositol 3,4-bisphosphate (PI(3,4)P2) to produce phosphatidylinositol 3,4,5-trisphosphate (PI(3,4,5)P3). This is a minor reaction, however, and its physiological role is uncertain.
The following lists the above proteins with their corresponding literature references: PIP5K1A (Zhang et al. 1997, Tolias et al. 1998), PIP5K1B (Zhang et al. 1997, Tolias et al. 1998), and PIP5K1C (Wenk et al. 2001, Di Paolo et al. 2002, Krauss et al. 2003).
Where:
  PIP3 = 1-phosphatidyl-1D-myo-inositol 3,4,5-trisphosphate(7-)
  PIP5K1A-C = any of PIP5K1A, PIP5K1B, PIP5K1C
PMID: 11604140, 12847086, 9660759, 9211928, 12422219
Leads to: step 10, step 12

Reaction 10: PTEN dephosphorylates PIP3
Equation: PIP3 [plasma membrane] + H2O [cytosol] → PIP2 [plasma membrane] + Pi [cytosol]
Enzyme or catalyst: PTEN [cytosol], phosphatidylinositol-3,4,5-trisphosphate 3-phosphatase activity (EC 3.1.3.67)
At the plasma membrane, phosphatidylinositol-3,4,5-trisphosphate 3-phosphatase and dual-specificity protein phosphatase aka phosphatase and tensin homolog (PTEN) dephosphorylates phosphatidylinositol 3,4,5-trisphosphate (PI(3,4,5)P3) to phosphatidylinositol 4,5-bisphosphate (PI(4,5)P2) (Maehama & Dixon 1998, Myers et al. 1998, Das et al. 2003). The PI3K network is negatively regulated by phospholipid phosphatases that dephosphorylate PIP3, thus hampering AKT activation (Myers et al. 1998). The tumour suppressor PTEN is the primary phospholipid phosphatase.
Early studies indicated that magnesium ion, Mg2+, was needed for the catalytic activity of PTEN isolated from bovine thymus (Kabuyama et al. 1996). Subsequent studies have shown that PTEN was catalytically active in buffers free of magnesium and magnesium was not detected as part of the PTEN crystal (Lee et al. 1999).
PMID: 10555148, 9811831, 9593664, 12808147, 8681945
Follows, from another pathway: PI3K produces PIP3 and other phosphatidyl inositides (in PI3K/AKT activation); PI3K phosphorylates PIP2 to PIP3 (in PI3K/AKT Signaling); PTEN mRNA translation is negatively regulated by microRNAs (in Regulation of PTEN mRNA translation); PTEN mRNA translation negatively regulated by microRNAs (in TP53 Regulates Metabolic Genes)
Leads to: step 7, step 11
Leads on, in another pathway, to: PI(4,5)P2 is hydrolysed to I(1,4,5)P3 and DAG by cytosolic PLC[2] at the plasma membrane (in Synthesis of IP3 and IP4 in the cytosol); PI(4,5)P2, PI(3,4)P2 and PI(3,4,5)P3 are dephosphorylated to PI5P, PI3P and PI(3,4)P by INPP5F at the endosome membrane (in Synthesis of PIPs at the early endosome membrane); PI(4,5)P2 is hydrolysed to I(1,4,5)P3 and DAG by tethered PLC[1] at the plasma membrane (in Synthesis of IP3 and IP4 in the cytosol)

Reaction 11: PI(4,5)P2 is phosphorylated to PI(3,4,5)P3 by PIK3C[1] at the plasma membrane
Equation: PIP2 [plasma membrane] + ATP [cytosol] → PIP3 [plasma membrane] + ADP [cytosol]
Enzyme or catalyst: PIK3C(1) [cytosol], 1-phosphatidylinositol-4,5-bisphosphate 3-kinase activity (EC 2.7.1.153)
At the plasma membrane, phosphatidylinositol-4,5-bisphosphate 3-kinase catalytic subunits form complexes with regulatory subunits. These complexes phosphorylate phosphatidylinositol 4,5-bisphosphate (PI(4,5)P2) to phosphatidylinositol 3,4,5-trisphosphate (PI(3,4,5)P3) (Stephens et al. 1997). The PI(4,5)P2 3-kinase complexes involved are: PI(4,5)P2 3-kinase catalytic subunit alpha isoform (PIK3CA) bound to PI 3-kinase regulatory subunit alpha/beta/gamma (PIK3R1/2/3); beta (PIK3CB) bound to PIK3R1/2/3; delta (PIK3CD) bound to PIK3R1/2/3; and gamma (PIK3CG) bound to PI 3-kinase regulatory subunit 5 (PIK3R5) or 6 (PIK3R6).
The following lists the above proteins with their corresponding literature references: PIK3CA:PIK3R1, PIK3CA:PIK3R2, PIK3CA:PIK3R3 (Dey et al. 1998, Vanhaesebroeck et al. 1997, Meier et al. 2004); PIK3CB:PIK3R1, PIK3CB:PIK3R2, PIK3CB:PIK3R3 (Meier et al. 2004); PIK3CD:PIK3R1, PIK3CD:PIK3R2, PIK3CD:PIK3R3 (Vanhaesebroeck et al. 1997, Meier et al. 2004); and PIK3CG:PIK3R5, PIK3CG:PIK3R6 (Voigt et al. 2006, Suire et al. 2005, Stoyanov et al. 1995).
Where:
  PIK3C(1) = any of PIK3CA:PIK3R1, PIK3CA:PIK3R2, PIK3CA:PIK3R3, PIK3CB:PIK3R1, PIK3CB:PIK3R2, PIK3CB:PIK3R3, PIK3CD:PIK3R1, PIK3CD:PIK3R2, PIK3CD:PIK3R3, PIK3CG:PIK3R5, PIK3CG:PIK3R6
PMID: 9524259, 15135396, 9094719, 16476736, 7624799, 15797027, 9113989
Leads to: step 10, step 12

Reaction 12: PI(3,4,5)P3 is dephosphorylated to PI(3,4)P2 by INPP5[2] at the plasma membrane
Equation: PIP3 [plasma membrane] + H2O [cytosol] → PI(3,4)P2 [plasma membrane] + Pi [cytosol]
Enzyme or catalyst: INPP5(2) [cytosol], phosphatidylinositol-3,4,5-trisphosphate 5-phosphatase activity (EC 3.1.3.86)
At the plasma membrane, phosphatidylinositol 5-phosphatases dephosphorylate phosphatidylinositol 3,4,5-trisphosphate (PI(3,4,5)P3) to phosphatidylinositol 3,4-bisphosphate (PI(3,4)P2). The phosphatidylinositol 5-phosphatases involved are: inositol polyphosphate 5-phosphatase K (INPP5K) aka SKIP (Ijuin et al. 2000, Gurung et al. 2003), phosphatidylinositol 4,5-bisphosphate 5-phosphatase A (INPP5J) aka PIPP (Gurung et al. 2003, Mochizuki & Takenawa 1999), phosphatidylinositol-3,4,5-trisphosphate 5-phosphatase 1 (INPP5D) aka SHIP1 (Drayer et al. 1995, Kavanaugh et al. 1996, Dunant et al. 2000), and phosphatidylinositol-3,4,5-trisphosphate 5-phosphatase 2 (INPPL1) aka SHIP2 (Habib et al. 1998, Wisniewski et al. 1999, Pesesse et al. 2001).
Where:
  INPP5(2) = any of INPP5K, INPP5J, INPP5D, INPPL1
PMID: 10822173, 12536145, 10194451, 8769125, 8723348, 10593988, 9660833, 11349134, 10753883
Leads to: step 13, step 20, step 9, step 3
Leads on, in another pathway, to: PI(3,4)P2 is transported from the plasma membrane to the early endosome membrane (in PIPs transport between plasma and early endosome membranes)

Reaction 13: PI(3,4)P2 is dephosphorylated to PI3P by INPP4A/B at the plasma membrane
Equation: PI(3,4)P2 [plasma membrane] + H2O [cytosol] → PI3P [plasma membrane] + Pi [cytosol]
Enzyme or catalyst: INPP4A/B [cytosol], phosphatidylinositol-3,4-bisphosphate 4-phosphatase activity (EC 3.1.3.66)
At the plasma membrane, type I and type II inositol-3,4-bisphosphate 4-phosphatase (INPP4A) (Norris et al. 1995, Ivetac et al. 2005) and (INPP4B) (Norris et al. 1997) dephosphorylate phosphatidylinositol 3,4-bisphosphate (PI(3,4)P2) to phosphatidylinositol 3-phosphate (PI3P).
Where:
  INPP4A/B = any of INPP4A, INPP4B
PMID: 7608176, 15716355, 9295334
Leads to: step 27, step 2, step 14, step 19, step 17

Reaction 14: PI3P is dephosphorylated to PI by SYNJ/MTMs at the plasma membrane
Equation: PI3P [plasma membrane] + H2O [cytosol] → Pi [cytosol] + PI [plasma membrane]
Enzyme or catalyst: SYNJ/MTM(1) [cytosol], phosphatidylinositol-3-phosphate phosphatase activity (EC 3.1.3.64)
At the plasma membrane, synaptojanin-1 aka Synaptic inositol-1,4,5-trisphosphate 5-phosphatase 1 (SYNJ1) (Guo et al. 1999), -2 (SYNJ2) and some myotubularins (MTMs) dephosphorylate phosphatidylinositol 3-phosphate (PI3P) to phosphatidylinositol (PI). The MTMs involved are: myotubularin (MTM1) (Cao et al. 2007, Tronchere et al. 2004, Schaletzky et al. 2003, Laporte et al. 2002, Kim et al. 2002) and myotubularin-related proteins 1 (MTMR1) (Kim et al. 2002, Tronchere et al. 2004), 3 (MTMR3) (Kim et al. 2002, Zhao et al. 2001, Walker et al. 2001, Lorenzo et al. 2005), 6 (MTMR6) (Schaletzky et al. 2003, Kim et al. 2002, Choudhury et al. 2006), and 14 (MTMR14) (Tosch et al. 2006).
Where:
  SYNJ/MTM(1) = any of MTM1, MTMR1, MTMR3, MTMR6, MTMR14, SYNJ1, SYNJ2
PMID: 11676921, 16914545, 12646134, 10224048, 11733541, 17651088, 14660569, 15840652, 17008356, 12118066, 11302699
Leads to: step 15, step 5
Leads on, in another pathway, to: PI is hydrolyzed to 1-acyl LPI by PLA2[15] (in Acyl chain remodelling of PI)

Reaction 15: PI is phosphorylated to PI4P by PI4K2A/B at the plasma membrane
Equation: ATP [cytosol] + PI [plasma membrane] → PI4P [plasma membrane] + ADP [cytosol]
Enzyme or catalyst: PI4K2A/2B [cytosol], 1-phosphatidylinositol 4-kinase activity (EC 2.7.1.67)
At the plasma membrane, phosphatidylinositol 4-kinase type 2-alpha (PI4K2A) (Balla et al. 2002, Minogue et al. 2001) and beta (PI4K2B) (Balla et al. 2002, Wei et al. 2002) phosphorylate phosphatidylinositol (PI) to phosphatidylinositol 4-phosphate (PI4P).
Where:
  PI4K2A/2B = any of PI4K2A, PI4K2B
PMID: 12324459, 11923287, 11279162
Leads to: step 16, step 4, step 8

Reaction 16: PI4P is phosphorylated to PI(4,5)P2 by PIP5K1A-C at the plasma membrane
Equation: PI4P [plasma membrane] + ATP [cytosol] → ADP [cytosol] + PIP2 [plasma membrane]
Enzyme or catalyst: PIP5K1A-C [cytosol], 1-phosphatidylinositol-4-phosphate 5-kinase activity (EC 2.7.1.68)
At the plasma membrane, phosphatidylinositol-4-phosphate 5-kinase type-1 alpha (PIP5K1A), beta (PIP5K1B), and gamma (PIP5K1C) phosphorylate phosphatidylinositol 4-phosphate (PI4P) to produce phosphatidylinositol 4,5-bisphosphate (PI(4,5)P2).
The following lists the above proteins with their corresponding literature references: PIP5K1A (Halstead et al. 2006, Zhang et al. 1997), PIP5K1B (Zhang et al. 1997), and PIP5K1C (Di Paolo et al. 2002).
This reaction is of particular interest because its regulation by small GTPases of the RHO and ARF families, not yet annotated here, ties the process of phosphatidylinositol phosphate biosynthesis to regulation of the actin cytoskeleton and vesicular trafficking, and hence to diverse aspects of cell motility and signalling (Oude Weernink et al. 2004, 2007).
PMID: 15464023, 17245604, 9211928, 16979564, 12422219
Follows, from another pathway: PI4P transports from the Golgi membrane to the plasma membrane (in PIPs transport between Golgi and plasma membranes)
Leads to: step 7, step 11
Leads on, in another pathway, to: MAL binds PIP2-rich regions in the plasma membrane (in MyD88:MAL(TIRAP) cascade initiated on plasma membrane); PI(4,5)P2 is hydrolysed to I(1,4,5)P3 and DAG by cytosolic PLC[2] at the plasma membrane (in Synthesis of IP3 and IP4 in the cytosol); PI(4,5)P2, PI(3,4)P2 and PI(3,4,5)P3 are dephosphorylated to PI5P, PI3P and PI(3,4)P by INPP5F at the endosome membrane (in Synthesis of PIPs at the early endosome membrane); PI3K phosphorylates PIP2 to PIP3 (in PI3K/AKT Signaling); PI(4,5)P2 is hydrolysed to I(1,4,5)P3 and DAG by tethered PLC[1] at the plasma membrane (in Synthesis of IP3 and IP4 in the cytosol)

Reaction 17: PI3P is phosphorylated to PI(3,5)P2 by PIP5K1A/B at the plasma membrane
Equation: PI3P [plasma membrane] + ATP [cytosol] → ADP [cytosol] + PI(3,5)P2 [plasma membrane]
Enzyme or catalyst: PIP5K1A/B [cytosol], 1-phosphatidylinositol-3-phosphate 5-kinase activity (EC 2.7.1.150)
At the plasma membrane, phosphatidylinositol-4-phosphate 5-kinase type-1 alpha (PIP5K1A) and beta (PIP5K1B) phosphorylate phosphatidylinositol 3-phosphate (PI3P) to phosphatidylinositol 3,5-bisphosphate (PI(3,5)P2) (Tolias et al. 1998).
PMID: 9660759
Leads to: step 26, step 1, step 18, step 23

Reaction 18: PI(3,5)P2 is dephosphorylated to PI5P by SYNJ/MTMs at the plasma membrane
Equation: H2O [cytosol] + PI(3,5)P2 [plasma membrane] → PI5P [plasma membrane] + Pi [cytosol]
Enzyme or catalyst: SYNJ/MTM(1) [cytosol], phosphatidylinositol-3,5-bisphosphate 3-phosphatase activity (EC 3.1.3.95)
At the plasma membrane, synaptojanin-1 aka Synaptic inositol-1,4,5-trisphosphate 5-phosphatase 1 (SYNJ1) (Guo et al. 1999), -2 (SYNJ2) and some myotubularins (MTMs) dephosphorylate phosphatidylinositol 3,5-bisphosphate (PI(3,5)P2) to phosphatidylinositol 5-phosphate (PI5P). The MTMs involved are: myotubularin (MTM1) (Cao et al. 2007, Tronchere et al. 2004, Schaletzky et al. 2003, Laporte et al. 2002) and myotubularin-related proteins 1 (MTMR1) (Tronchere et al. 2004), 3 (MTMR3) (Walker et al. 2001, Lorenzo et al. 2005), 6 (MTMR6) (Schaletzky et al. 2003, Choudhury et al. 2006), and 14 (MTMR14) (Tosch et al. 2006).
PMID: 11676921, 16914545, 12646134, 10224048, 17651088, 14660569, 15840652, 17008356, 12118066
Leads to: step 6

Reaction 19: PI3P is dephosphorylated to PI by MTMR9-bound MTMR8 or MTMR6 at the plasma membrane
Equation: PI3P [plasma membrane] + H2O [cytosol] → Pi [cytosol] + PI [plasma membrane]
Enzyme or catalyst: MTMR6:MTMR9,MTMR8:MTMR9 [cytosol], phosphatidylinositol-3-phosphate phosphatase activity (EC 3.1.3.64)
Formation of a complex with MTMR9 results in a 4-fold increase of the phosphatidylinositol-3-phosphatase catalytic activity of MTMR8 and a modest increase of the catalytic activity of MTMR6 (Zou et al. 2012).
Where:
  MTMR6:MTMR9,MTMR8:MTMR9 = any of MTMR6:MTMR9, MTMR8:MTMR9
  MTMR6:MTMR9 = complex of MTMR9, MTMR6
  MTMR8:MTMR9 = complex of MTMR9, MTMR8
PMID: 22647598

Reaction 20: PTPN13:PLEKHA1,2 bind PI(3,4)P2
Equation: PI(3,4)P2 + PTPN13:PLEKHA1,2 → PTPN13:PLEKHA1,2:PIP2
Takes place in: plasma membrane
Enzyme or catalyst: PTPN13:PLEKHA1,2, phosphatidylinositol bisphosphate binding (active unit: PLEKHA1, PLEKHA2)
Insulin sensitivity is critically dependent on the activity of PI3K (phosphoinositide 3-kinase) and generation of the phosphatidylinositol 3,4, 5-triphosphate (PIP3,PtdIns(3,4,5)P(3)) second messenger. Increasing evidence suggests that one of the immediate breakdown products of PIP3, phosphatidylinositol 3,4-diphosphate (PIP2, PtdIns(3,4)P(2)), might also function as a signalling molecule by controlling a negative-feedback loop that down-regulates the insulin and PI3K network. The pleckstrin homology domain-containing family A members 1 and 2 (PLEKHA1 and PLEKHA2, aka TAPP1 and TAPP2 respectively) can both specifically bind PIP2. PLEKHA1 and 2 are constituitively bound to tyrosine-protein phosphatase non-receptor type 13 (PTPN13, aka PTPL1) via its first PDZ domain and this interaction keeps PLEKHA1 and 2 localised to the cytosol (Kimber et al. 2003). With increasing PIP2 levels, produced by PI3K activity on PIP3, PTPN13-bound PLEKHA1 and 2 translocate to the plasma membrane where they bind PIP2 (Marshall et al. 2002, Wullschleger et al. 2011).
Where:
  PTPN13:PLEKHA1,2 = any of PTPN13:PLEKHA1, PTPN13:PLEKHA2
  PTPN13:PLEKHA1 = complex of PTPN13, PLEKHA1
  PTPN13:PLEKHA2 = complex of PTPN13, PLEKHA2
  PTPN13:PLEKHA1,2:PIP2 = complex of PI(3,4)P2, PTPN13:PLEKHA1,2
PMID: 21204784, 14516276, 12101241

Reaction 21: PLEKHA4,(5,6) bind PI3P
Equation: PI3P + PLEKHA4,(5,6) → PLEKHA4,(5,6):PI3P
Takes place in: plasma membrane
Enzyme or catalyst: PLEKHA4,(5,6), phosphatidylinositol-3-phosphate binding
The second messenger phosphatidylinositol 3,4,5-trisphosphate
(PIP3, PtdIns(3,4,5)P) is generated by the action of phosphoinositide
3-kinase (PI3K) in response to growth factors and insulin and regulates a range of cellular processes. Proteins containing the plekstrin homology (PH) domain can interact specifically with PIP3 or its immediate breakdown product, phosphatidylinositol 3,4-diphosphate (PIP2, PtdIns(3,4)P). Proteins with a PH domain have also been found to bind to PIs other than PIP3 or PIP2. Pleckstrin homology domain-containing family A member 4 (PLEKHA4 aka PEPP1) is able to specifically bind phosphatidylinositol 3-phosphate (PI3P) but not other phosphoinositides (Dowler et al. 2000). Two related isoforms of
PLEKHA4, PLEKHA5 and 6 (PEPP2 and PEPP3), possess a very similar PH domain sequence, indicating that they may also interact with PI3P (Dowler et al. 2000, Yamada et al. 2012). These proteins may function as adaptor molecules since they possess no obvious catalytic moieties.
Where:
  PLEKHA4,(5,6) = any of PLEKHA4, PLEKHA5, PLEKHA6
  PLEKHA4,(5,6):PI3P = complex of PI3P, PLEKHA4,(5,6)
PMID: 22037487, 11001876

Reaction 22: PLEKHA3,8 bind PI4P, ARF1
Equation: PI4P + Arf1 + PLEKHA3,8 → ARF1:PLEKHA3,8:PI4P
Takes place in: Golgi membrane
Enzyme or catalyst: PLEKHA3,8, molecular carrier activity
Proteins with the plekstrin homology (PH) domain are able to bind specific phosphoinositides. Pleckstrin homology domain-containing family A members 3 and 8 (PLEKHA3 and PLEKHA8 aka FAPP1 and FAPP2) specifically bind phosphoinositide 4-phosphate (PI4P, PtdIns(4)P), a key intermediate in the synthesis of phosphoinositide 4,5-diphosphate (PIP2). PLEKHA3 and 8 are localised to the trans-Golgi network (TGN) where they interact with PI4P and the small GTPase ADP-ribosylation factor (ARF1) through their PH domains and mediate the transport of lipid cargo from the Golgi to the plasma membrane (Godi et al. 1999, Godi et al. 2004).
Where:
  PLEKHA3,8 = any of PLEKHA3, PLEKHA8
  ARF1:PLEKHA3,8:PI4P = complex of PI4P, Arf1, PLEKHA3,8
PMID: 15107860, 10559940

Reaction 23: PI(3,5)P2 is dephosphorylated to PI5P by MTMR9-bound MTMR6 or MTMR8 at the plasma membrane
Equation: H2O [cytosol] + PI(3,5)P2 [plasma membrane] → PI5P [plasma membrane] + Pi [cytosol]
Enzyme or catalyst: MTMR6:MTMR9,MTMR8:MTMR9 [cytosol], phosphatidylinositol-3,5-bisphosphate 3-phosphatase activity (EC 3.1.3.95)
Formation of a complex with MTMR9 results in a 30-fold increase of phosphatidylinositol-(3,5)-bisphosphate 3-phosphatase catalytic activity of MTMR6 and a modest increase in the catalytic activity of MTMR8 (Zou et al. 2009, Zou et al. 2012).
PMID: 19038970, 22647598

Reaction 24: MTMR2 dimerizes
Equation: 2 MTMR2 → MTMR2 homodimer
Takes place in: cytosol
MTMR2 forms a homodimer (Berger et al. 2006).
Where:
  MTMR2 homodimer = complex of 2 MTMR2
PMID: 16399794
Leads to: step 25

Reaction 25: MTMR2 binds SBF2
Equation: SBF2 homodimer + MTMR2 homodimer → MTMR2:SBF2 Tetramer
Takes place in: cytosol
Enzyme or catalyst: SBF2 homodimer, phosphatase activator activity (active unit: SBF2)
MTMR2 dimer forms a complex with myotubularin protein SBF2 (MTMR13, an enzymatically inactive myotubularin family member) dimer. Binding to SBF2 sequesters MTMR2 from endosomal membranes to the cytosol (Berger et al. 2006).
Where:
  SBF2 homodimer = complex of 2 SBF2
  MTMR2:SBF2 Tetramer = complex of SBF2 homodimer, MTMR2 homodimer
PMID: 16399794
Leads to: step 26, step 27

Reaction 26: PI(3,5)P2 is dephosphorylated to PI5P by the MTMR2:SBF2 tetramer at the plasma membrane
Equation: H2O [cytosol] + PI(3,5)P2 [plasma membrane] → PI5P [plasma membrane] + Pi [cytosol]
Enzyme or catalyst: MTMR2:SBF2 Tetramer [cytosol], phosphatidylinositol-3,5-bisphosphate 3-phosphatase activity (EC 3.1.3.95)
Formation of a complex with SBF2 (MTMR13) dramatically increases phosphatidylinositol-(3,5)-bisphosphate 3-phosphatase catalytic activity of MTMR2. Since SBF2 sequesters MTRM2 from endosome membranes, the MTMR2 presumably acts on the plasma membrane-associated substrate (Berger et al. 2006).
PMID: 16399794

Reaction 27: PI3P is dephosphorylated to PI by the MTMR2:SBF2 tetramer at the plasma membrane
Equation: PI3P [plasma membrane] + H2O [cytosol] → Pi [cytosol] + PI [plasma membrane]
Enzyme or catalyst: MTMR2:SBF2 Tetramer [cytosol], phosphatidylinositol-3-phosphate phosphatase activity (EC 3.1.3.64)
Formation of the complex with SBF2 (MTMR13) dramatically increases phosphatidylinositol-3-phosphatase catalytic activity of MTMR2. Since SBF2 sequesters MTRM2 from endosome membranes, the MTMR2 presumably acts on the plasma membrane-associated substrate (Berger et al. 2006).
PMID: 16399794

Reaction 28: BMX phosphorylates RUFY1
Equation: RUFY1 + 2 ATP → 2 ADP + p-Y389,400-RUFY1 + H+
Takes place in: cytosol
Enzyme or catalyst: BMX, non-membrane spanning protein tyrosine kinase activity (EC 2.7.10.2)
RUN and FYVE domain-containing protein 1 (RUFY1, aka RABIP4, ZFYVE12) associates with phosphatidylinositol 3-phosphate in membranes of early endosomes and may participate in early endosomal membrane trafficking of the glucose transporter GLUT4. RUFY1 is broadly expressed, with highest levels in lung, testis, kidney and brain. RUFY1 is localised to the cytoplasm and early endosomal membrane, the latter being the predominant localisation after RUFY1 is phosphorylated. Cytoplasmic tyrosine-protein kinase BMX (BMX, aka ETK) is a a downstream tyrosine kinase of PI3-kinase which, through its SH2 and SH3 domains, binds to and phosphorylates RUFY1 at Tyr-389 and Tyr-400. These phosphorylations are essential for endosomal localisation (Yang et al. 2002).
Where:
  p-Y389,400-RUFY1: with O4'-phospho-L-tyrosine at 389, O4'-phospho-L-tyrosine at 400
PMID: 11877430

Reaction 29: p-Y389,400-RUFY1 translocates from cytosol to early endosome membrane
Equation: p-Y389,400-RUFY1 [cytosol] → p-Y389,400-RUFY1 [early endosome membrane]
RUN and FYVE domain-containing protein 1 (RUFY1, aka RABIP4, ZFYVE12) associates with phosphatidylinositol 3-phosphate in membranes of early endosomes and may participate in early endosomal membrane trafficking of the glucose transporter GLUT4. RUFY1 is localised to the cytoplasm and early endosomal membrane, the latter being the predominant localisation after RUFY1 is phosphorylated. Cytoplasmic tyrosine-protein kinase BMX (BMX, aka ETK) is a a downstream tyrosine kinase of PI3-kinase which, through its SH2 and SH3 domains, binds to and phosphorylates RUFY1 at Tyr-389 and Tyr 400. These phosphorylations are essential for endosomal localisation (Yang et al. 2002).
PMID: 11877430

Reaction 30: p-Y389,400-RUFY1 binds RAB4A:GTP, RAB5:GTP, RAB14:GTP
Equation: RAB5A:GTP + p-Y389,400-RUFY1 + RAB4A:GTP + RAB14:GTP → p-Y389,400-RUFY1:p-Y389,400-RUFY1:RAB4A:GTP:RAB5:GTP:RAB14:GTP
Takes place in: early endosome membrane
Enzyme or catalyst: p-Y389,400-RUFY1, protein-macromolecule adaptor activity (active unit: p-Y389,400-RUFY1)
RUN and FYVE domain-containing protein 1 (RUFY1, aka RABIP4, ZFYVE12), together with Ras-related proteins RAB4A, 5 and 14, could play an important role in GLUT4 trafficking in adipocytes and skeletal muscle (Kitagishi & Matsuda 2013, Larance et al. 2005, Mari et al. 2006, Fouraux et al. 2004, Yamamoto et al. 2010).
Where:
  RAB5A:GTP = complex of RAB5A, GTP
  RAB4A:GTP = complex of RAB4A, GTP
  RAB14:GTP = complex of GTP, RAB14
  p-Y389,400-RUFY1:p-Y389,400-RUFY1:RAB4A:GTP:RAB5:GTP:RAB14:GTP = complex of RAB5A:GTP, p-Y389,400-RUFY1, RAB4A:GTP, RAB14:GTP
PMID: 16154996, 23519112, 20534812, 14617813, 16522682

Reaction 31: p-Y389,400-RUFY1 binds PI3P
Equation: p-Y389,400-RUFY1 + PI3P → p-Y389,400-RUFY1:PI3P
Takes place in: early endosome membrane
Enzyme or catalyst: p-Y389,400-RUFY1, protein-macromolecule adaptor activity (active unit: p-Y389,400-RUFY1)
RUN and FYVE domain-containing protein 1 (RUFY1, aka RABIP4, ZFYVE12) associates with phosphatidylinositol 3-phosphate in membranes of early endosomes and may participate in early endosomal membrane trafficking. RUFY1 is localised to the cytoplasm and early endosomal membrane, the latter being the predominant localisation after RUFY1 is phosphorylated. Cytoplasmic tyrosine-protein kinase BMX (BMX, aka ETK) is a a downstream tyrosine kinase of PI3-kinase which, through its SH2 and SH3 domains, binds to and phosphorylates RUFY1 at Tyr-389 and Tyr-400. These phosphorylations are essential for endosomal localisation (Yang et al. 2002).
Where:
  p-Y389,400-RUFY1:PI3P = complex of p-Y389,400-RUFY1, PI3P
PMID: 11877430

Reaction 32: MTMR6 binds MTMR9
Equation: MTMR9 + MTMR6 → MTMR6:MTMR9
Takes place in: cytosol
Enzyme or catalyst: MTMR9, phosphatase activator activity (active unit: MTMR9)
MTMR6 binds to MTMR9, an enzymatically inactive myotubularin family member, which leads to increased catalytic activity of MTMR6 (Zou et al. 2009).
PMID: 19038970

Reaction 33: MTMR8 binds MTMR9
Equation: MTMR9 + MTMR8 → MTMR8:MTMR9
Takes place in: cytosol
Enzyme or catalyst: MTMR9, phosphatase activator activity (active unit: MTMR9)
MTMR8 binds to MTMR9, an enzymatically inactive myotubularin family member, which results in increased stability and increased catalytic activity of MTMR8 (Zou et al. 2012).
PMID: 22647598

Genes (53): ARF1, BMX, INPP4A, INPP4B, INPP5D, INPP5J, INPP5K, INPPL1, MTM1, MTMR1, MTMR14, MTMR2, MTMR3, MTMR6, MTMR8, MTMR9, OCRL, PI4K2A, PI4K2B, PIK3C2A, PIK3C2B, PIK3C2G, PIK3CA, PIK3CB, PIK3CD, PIK3CG, PIK3R1, PIK3R2, PIK3R3, PIK3R5, PIK3R6, PIP4K2A, PIP4K2B, PIP4K2C, PIP5K1A, PIP5K1B, PIP5K1C, PLEKHA1, PLEKHA2, PLEKHA3, PLEKHA4, PLEKHA5, PLEKHA6, PLEKHA8, PTEN, PTPN13, RAB14, RAB4A, RAB5A, RUFY1, SBF2, SYNJ1, SYNJ2